# Pmvk, phosphomevalonate kinase (Mus musculus)

Lipid-related gene in the LIPID MAPS Proteome Database (LMP000613). Gene ID 68603. UniProt Q3THA3.

Synonyms: 1110011E12Rik; 2900002L22Rik; AV001327; PMK; PMKA; PMKASE
Map Location: 3 F1 3
GO function: phosphomevalonate kinase activity (IDA)
GO process: cholesterol biosynthetic process (IEA); phosphorylation (IDA)
GO component: cytoplasm (IEA)
Domains: Higher eukaryotic phosphomevalonate kinase; P-loop containing nucleoside triphosphate hydrolase